A KEGG ortholog group

Pathways:
  Efferocytosis (map04148)
  Osteoclast differentiation (map04380)

Functional classification:
  KEGG Orthology (KO) > Brite Hierarchies > Protein families: signaling and cellular processes > Cell adhesion molecules
  KEGG Orthology (KO) > Brite Hierarchies > Protein families: signaling and cellular processes > CD molecules
  Cell adhesion molecules > Immunoglobulin superfamily > SIRP family
  CD molecules > Proteins

This ortholog is signal-regulatory protein alpha/beta1/gamma.
KEGG ortholog K06551
Symbol: SIRPA_B1_G, CD172

Genes in model organisms:
  Homo sapiens (human): SIRPB1, SIRPA, SIRPG
  Mus musculus (house mouse): Sirpb1c, Sirpa, Sirpb1a, Sirpb1b, Sirpd
  Rattus norvegicus (rat): Sirpa

References:
  Yamao T et al. Mouse and human SHPS-1: molecular cloning of cDNAs and chromosomal localization of genes. Biochem Biophys Res Commun 231:61-7 (1997) PMID:9070220
  Barclay AN and Brown MH. The SIRP family of receptors and immune regulation. Nat Rev Immunol 6:457-64 (2006) doi:10.1038/nri1859
